MNXR105925: Amino Acid-Polyamine-Organocation (APC)

Reaction: L-arginine [side 1] + L-phenylalanine [side 2] = L-arginine [side 2] + L-phenylalanine [side 1]
Mass and charge balanced. Transport between compartments.
EC numbers: 2.A.3.8.15

The same reaction in each source database:
- BiGG r2014 (Amino Acid-Polyamine-Organocation (APC)): L-Arginine [cytosol] + L-Phenylalanine [extracellular] = L-Phenylalanine [cytosol] + L-Arginine [extracellular]
- Rhea 71067: L-arginine(in) + L-phenylalanine(out) = L-arginine(out) + L-phenylalanine(in)
- VMH r2014: L-arginine [extracellular] + L-phenylalanine [cytosol] => L-arginine [cytosol] + L-phenylalanine [extracellular]
